One subsystem of Published model iRS1597, a genome-scale metabolic model of Arabidopsis thaliana: 6 reactions and 13 genes.
The model file names no subsystems; reactions are grouped by the subsystem or pathway that their identifiers have in BiGG, VMH, KEGG or MetaCyc, so a group may be only a fragment of its pathway.

1. 6-Carboxyhyxanoate:CoA ligase (AMP-forming)
   Diphosphate + AMP + H+ + 6-Carboxyhexanoyl-CoA → ATP + CoA + 6-Carboxyhexanoate  (cytoplasm)
   Genes: (AT1G22430 and ADH1) or AT1G22440 or AT1G64710 or AT5G42250 or (HOT5 and AT1G32780)

2. 6-Carboxyhexanoyl-CoA:L-alanine C-carboxyhexanoyltransferase
   L-Alanine + H+ + 6-Carboxyhexanoyl-CoA → CoA + CO2 + 8-Amino-7-oxononanoate  (cytoplasm)
   Genes: BIOF

3. R04869
   3 H2O + Holo-[carboxylase] → Peptide + N6-D-Biotinyl-L-lysine  (cytoplasm)
   Genes: AT1G28120 or CSN5B or AT5G27430

4. 7,8-Diaminononanoate:carbon-dioxide cyclo-ligase
   17 ADP + 23 Orthophosphate + 50 H+ + 22 Dethiobiotin → 19 ATP + 47 CO + 17 7,8-Diaminononanoate  (cytoplasm)

5. S-Adenosyl-L-methionine:8-amino-7-oxononanoate aminotransferase
   7,8-Diaminononanoate + S-Adenosyl-4-methylthio-2-oxobutanoate → S-Adenosyl-L-methionine + 8-Amino-7-oxononanoate  (cytoplasm)
   Genes: BIO1

6. dethiobiotin:sulfur sulfurtransferase
   S-Adenosyl-L-methionine + Sulfur + Dethiobiotin → L-Methionine + H+ + Biotin + 5'-Deoxyadenosine  (cytoplasm)
   Genes: BIO2

Genes: BIO2, AT1G22430, ADH1, AT1G22440, AT1G64710, AT5G42250, HOT5, AT1G32780, BIOF, BIO1, AT1G28120, CSN5B, AT5G27430

Subsystem: Biotin metabolism